A KEGG ortholog group

[Pathways]
- Calcium signaling pathway (map04020)
- Apelin signaling pathway (map04371)
- Circadian entrainment (map04713)
- Oxytocin signaling pathway (map04921)
- Salivary secretion (map04970)
- Alzheimer disease (map05010)
- Parkinson disease (map05012)
- Prion disease (map05020)
- Pathways of neurodegeneration - multiple diseases (map05022)

[Diseases]
- Congenital myopathy (H01810)

[Functional classification]
- KEGG Orthology (KO) > Brite Hierarchies > Protein families: signaling and cellular processes > Ion channels
- Ion channels > Voltage-gated cation channels > Ryanodine receptor

The ortholog described above: ryanodine receptor 3
KEGG ortholog K04963
Symbol: RYR3

[Genes in model organisms]
- Homo sapiens (human): RYR3
- Mus musculus (house mouse): Ryr3
- Rattus norvegicus (rat): Ryr3
- Danio rerio (zebrafish): LOC101884734, ryr3

[Cross-references]
- GO: 0005219
- TC: 1.A.3.1

[References]
- Nakashima Y et al. Molecular cloning and characterization of a human brain ryanodine receptor. FEBS Lett 417:157-62 (1997) PMID:9395096
